Relations of Homo sapiens CSNK1D in INOH, through Pathway Commons
Pathway Commons derived these pairs by rule from the database's reactions. Any PMIDs belong to those reactions, and may not test the pair. Where INOH names a whole class, such as kinases, every member is listed, tested or not.

CSNK1D changes the state of AKT1 [PMID 13678960, 15996891, 16303314]; AKT2 [PMID 13678960, 15996891, 16303314]; AKT3 [PMID 13678960, 15996891, 16303314].
CSNK1D controls phosphorylation of AKT1 [PMID 15996891, 16303314]; AKT2 [PMID 15996891, 16303314]; AKT3 [PMID 15996891, 16303314].